Purine and Pyrimidine Biosynthesis in Escherichia coli ATCC 8739
Subsystem of iEcolC_1368, a genome-scale metabolic model of Escherichia coli ATCC 8739. It holds 26 reactions and 22 genes.

1. Phosphoribosylaminoimidazole carboxylase (mutase rxn) (AIRC3), EC 5.4.99.18
   5-amino-1-(5-phospho-D-ribosyl)imidazole-4-carboxylate <-> 5-phosphoribosyl-5-carboxyaminoimidazole  (cytosol)
   Genes: EcolC_3099

2. Aspartate carbamoyltransferase (ASPCT), EC 2.1.3.2
   L-Aspartate + Carbamoyl phosphate -> N-Carbamoyl-L-aspartate + H+ + Phosphate  (cytosol)
   Genes: (EcolC_3767 and EcolC_3766) or EcolC_3766

3. Dihydroorotase (DHORTS), EC 3.5.2.3
   (S)-Dihydroorotate + H2O <-> N-Carbamoyl-L-aspartate + H+  (cytosol)
   Genes: EcolC_2538

4. CTP synthase (glutamine) (CTPS2), EC 6.3.4.2
   ATP + L-Glutamine + H2O + UTP -> ADP + CTP + L-Glutamate + 2 H+ + Phosphate  (cytosol)
   Genes: EcolC_0932

5. Dihydoorotic acid dehydrogenase (quinone8) (DHORD2)
   (S)-Dihydroorotate + Ubiquinone-8 -> Orotate + Ubiquinol-8  (cytosol)
   Genes: EcolC_2651

6. Orotate phosphoribosyltransferase (ORPT), EC 2.4.2.10
   Orotidine 5'-phosphate + Diphosphate <-> Orotate + 5-Phospho-alpha-D-ribose 1-diphosphate  (cytosol)
   Genes: EcolC_0069

7. Glutamine phosphoribosyldiphosphate amidotransferase (GLUPRT), EC 2.4.2.14
   L-Glutamine + H2O + 5-Phospho-alpha-D-ribose 1-diphosphate -> L-Glutamate + Diphosphate + 5-Phospho-beta-D-ribosylamine  (cytosol)
   Genes: EcolC_1340

8. Phosphoribosylglycinamide synthase (PRAGSr), EC 6.3.4.13
   ATP + Glycine + 5-Phospho-beta-D-ribosylamine <-> ADP + N1-(5-Phospho-D-ribosyl)glycinamide + H+ + Phosphate  (cytosol)
   Genes: EcolC_4020

9. Phosphoribosylglycinamide formyltransferase (GARFT), EC 2.1.2.2
   10-Formyltetrahydrofolate + N1-(5-Phospho-D-ribosyl)glycinamide <-> N2-Formyl-N1-(5-phospho-D-ribosyl)glycinamide + H+ + 5,6,7,8-Tetrahydrofolate  (cytosol)
   Genes: EcolC_1176

10. Phosphoribosylformylglycinamidine synthase (PRFGS), EC 6.3.5.3
   ATP + N2-Formyl-N1-(5-phospho-D-ribosyl)glycinamide + L-Glutamine + H2O -> ADP + 2-(Formamido)-N1-(5-phospho-D-ribosyl)acetamidine + L-Glutamate + H+ + Phosphate  (cytosol)
   Genes: EcolC_1120

11. Phosphoribosylaminoimidazole synthase (PRAIS), EC 6.3.3.1
   ATP + 2-(Formamido)-N1-(5-phospho-D-ribosyl)acetamidine -> ADP + 5-amino-1-(5-phospho-D-ribosyl)imidazole + 2 H+ + Phosphate  (cytosol)
   Genes: EcolC_1177

12. Phosphoribosylaminoimidazole carboxylase (AIRC2), EC 6.3.4.18
   5-amino-1-(5-phospho-D-ribosyl)imidazole + ATP + Bicarbonate -> 5-phosphoribosyl-5-carboxyaminoimidazole + ADP + H+ + Phosphate  (cytosol)
   Genes: EcolC_3100

13. Phosphoribosylaminoimidazolecarboxamide formyltransferase (AICART), EC 2.1.2.3
   10-Formyltetrahydrofolate + 5-Amino-1-(5-Phospho-D-ribosyl)imidazole-4-carboxamide <-> 5-Formamido-1-(5-phospho-D-ribosyl)imidazole-4-carboxamide + 5,6,7,8-Tetrahydrofolate  (cytosol)
   Genes: EcolC_4019

14. IMP cyclohydrolase (IMPC), EC 2.1.2.3, 3.5.4.10
   H2O + IMP <-> 5-Formamido-1-(5-phospho-D-ribosyl)imidazole-4-carboxamide  (cytosol)
   Genes: EcolC_4019

15. GAR transformylase-T (GART), EC 2.1.2.-
   ATP + Formate + N1-(5-Phospho-D-ribosyl)glycinamide -> ADP + N2-Formyl-N1-(5-phospho-D-ribosyl)glycinamide + H+ + Phosphate  (cytosol)
   Genes: EcolC_1783

16. Dihydroorotic acid (menaquinone-8) (DHORD5)
   (S)-Dihydroorotate + Menaquinone 8 -> Menaquinol 8 + Orotate  (cytosol)
   Genes: EcolC_2651

17. Orotidine-5'-phosphate decarboxylase (OMPDC), EC 4.1.1.23
   H+ + Orotidine 5'-phosphate -> CO2 + UMP  (cytosol)
   Genes: EcolC_2345

18. Phosphoribosylaminoimidazolesuccinocarboxamide synthase (PRASCSi_copy1), EC 6.3.2.6
   5-amino-1-(5-phospho-D-ribosyl)imidazole-4-carboxylate + L-Aspartate + ATP -> (S)-2-[5-Amino-1-(5-phospho-D-ribosyl)imidazole-4-carboxamido]succinate + ADP + H+ + Phosphate  (cytosol)
   Genes: EcolC_1200

19. Adenylosuccinate lyase (ADSL2r), EC 4.3.2.2
   (S)-2-[5-Amino-1-(5-phospho-D-ribosyl)imidazole-4-carboxamido]succinate <-> 5-Amino-1-(5-Phospho-D-ribosyl)imidazole-4-carboxamide + Fumarate  (cytosol)
   Genes: EcolC_2472

20. Adenylsuccinate lyase (ADSL1r), EC 4.3.2.2
   N6-(1,2-Dicarboxyethyl)-AMP <-> AMP + Fumarate  (cytosol)
   Genes: EcolC_2472

21. Fumarate dependent DHORD (DHORDfum), EC 1.3.98.1
   (S)-Dihydroorotate + Fumarate -> Orotate + Succinate  (cytosol)

22. Phosphoribosylaminoimidazolesuccinocarboxamide synthase (PRASCSi_copy2), EC 6.3.2.6
   5-amino-1-(5-phospho-D-ribosyl)imidazole-4-carboxylate + L-Aspartate + ATP <-> (S)-2-[5-Amino-1-(5-phospho-D-ribosyl)imidazole-4-carboxamido]succinate + ADP + H+ + Phosphate  (cytosol)
   Genes: EcolC_1200

23. Adenylosuccinate synthase (ADSS), EC 6.3.4.4
   L-Aspartate + GTP + IMP -> N6-(1,2-Dicarboxyethyl)-AMP + GDP + 2 H+ + Phosphate  (cytosol)
   Genes: EcolC_3836

24. GMP reductase (GMPR), EC 1.7.1.7
   GMP + 2 H+ + NADPH -> IMP + NADP+ + Ammonium  (cytosol)
   Genes: EcolC_3554

25. IMP dehydrogenase (IMPD), EC 1.1.1.205
   H2O + IMP + NAD+ -> H+ + NADH + Xanthosine 5'-phosphate  (cytosol)
   Genes: EcolC_1169

26. GMP synthase (GMPS2), EC 6.3.5.2
   ATP + L-Glutamine + H2O + Xanthosine 5'-phosphate -> AMP + L-Glutamate + GMP + 2 H+ + Diphosphate  (cytosol)
   Genes: EcolC_1170